RHEA:29095: ubiquinone-8 + NADH + 5 H(+)(in) = ubiquinol-8 + NAD(+) + 4 H(+)(out)

Left side:
- ubiquinone-8: CHEBI:61683; formula C49H74O4, charge 0; SMILES COC1=C(OC)C(=O)C(C/C=C(\C)CC/C=C(\C)CC/C=C(\C)CC/C=C(\C)CC/C=C(\C)CC/C=C(\C)CC/C=C(\C)CCC=C(C)C)=C(C)C1=O
- NADH [NADH(2−)]: CHEBI:57945; formula C21H27N7O14P2, charge -2; SMILES NC(=O)C1=CN([C@@H]2O[C@H](COP(=O)([O-])OP(=O)([O-])OC[C@H]3O[C@@H](n4cnc5c(N)ncnc54)[C@H](O)[C@@H]3O)[C@@H](O)[C@H]2O)C=CC1
- 5 x H(+) [hydron] (inside): CHEBI:15378; formula H, charge 1; SMILES [H+]
Right side:
- ubiquinol-8: CHEBI:61682; formula C49H76O4, charge 0; SMILES COc1c(O)c(C)c(C/C=C(\C)CC/C=C(\C)CC/C=C(\C)CC/C=C(\C)CC/C=C(\C)CC/C=C(\C)CC/C=C(\C)CCC=C(C)C)c(O)c1OC
- NAD(+) [NAD(1−)]: CHEBI:57540; formula C21H26N7O14P2, charge -1; SMILES NC(=O)c1ccc[n+]([C@@H]2O[C@H](COP(=O)([O-])OP(=O)([O-])OC[C@H]3O[C@@H](n4cnc5c(N)ncnc54)[C@H](O)[C@@H]3O)[C@@H](O)[C@H]2O)c1
- 4 x H(+) [hydron] (outside): CHEBI:15378; formula H, charge 1; SMILES [H+]
Reaction SMILES (left to right): COC1=C(OC)C(=O)C(C/C=C(\C)CC/C=C(\C)CC/C=C(\C)CC/C=C(\C)CC/C=C(\C)CC/C=C(\C)CC/C=C(\C)CCC=C(C)C)=C(C)C1=O.NC(=O)C1=CN([C@@H]2O[C@H](COP(=O)([O-])OP(=O)([O-])OC[C@H]3O[C@@H](N4C=NC5=C4N=CN=C5N)[C@H](O)[C@@H]3O)[C@@H](O)[C@H]2O)C=CC1.[H+].[H+].[H+].[H+].[H+]>>COC1=C(O)C(C)=C(C/C=C(\C)CC/C=C(\C)CC/C=C(\C)CC/C=C(\C)CC/C=C(\C)CC/C=C(\C)CC/C=C(\C)CCC=C(C)C)C(O)=C1OC.NC(=O)C1=CC=C[N+]([C@@H]2O[C@H](COP(=O)([O-])OP(=O)([O-])OC[C@H]3O[C@@H](N4C=NC5=C4N=CN=C5N)[C@H](O)[C@@H]3O)[C@@H](O)[C@H]2O)=C1.[H+].[H+].[H+].[H+]
Status: approved, transport across a membrane, chemically balanced.

Literature: PMID:17274631, PMID:20505720
